Protein lipoylation via endogenous pathway in Nocardia farcinica (strain IFM 10152)

Class: Protein modification

Sub-pathway: protein N(6)-(lipoyl)lysine from octanoyl-[acyl-carrier-protein]
Step 1 of 2: Octanoyltransferase, gene lipB (NFA_16870), UniProt Q5YZ58, EC 2.3.1.181
  octanoyl-[ACP] + L-lysyl-[protein] = N(6)-octanoyl-L-lysyl-[protein] + holo-[ACP] + H(+) [RHEA:17665]
  Location: Cytoplasm
  Evidence for the pathway: by sequence model
Step 2 of 2: Lipoyl synthase, gene lipA (NFA_16860), UniProt Q5YZ59, EC 2.8.1.8
  [[Fe-S] cluster scaffold protein carrying a second [4Fe-4S](2+) cluster] + N(6)-octanoyl-L-lysyl-[protein] + 2 oxidized [2Fe-2S]-[ferredoxin] + 2 S-adenosyl-L-methionine + 4 H(+) = [[Fe-S] cluster scaffold protein] + N(6)-[(R)-dihydrolipoyl]-L-lysyl-[protein] + 4 Fe(3+) + 2 hydrogen sulfide + 2 5'-deoxyadenosine + 2 L-methionine + 2 reduced [2Fe-2S]-[ferredoxin] [RHEA:16585]
  Cofactors: [4Fe-4S] cluster
  Location: Cytoplasm
  Evidence for the pathway: by sequence model
